Organism: Homo sapiens

Receptors in cell-cell communication lists:
NR1H4 (Bile acid receptor): listed by MEBOCOST, MetaLinksDB; metabolite nuclear receptor; metabolite activation
AR (Androgen receptor): listed by MEBOCOST; metabolite nuclear receptor; PMID 21303972, 24861263, 12647261

Ligand: Androsterone